Tm7sf2 (MGI:MGI:1920416)
Organism: Mus musculus
Type: Gene Ontology causal activity model

Other statements:
- Tm7sf2 (part of signaling receptor complex) [sequence orthology: PMID 23382219]